Relations of Homo sapiens CLDN14 in Comparative Toxicogenomics Database, through Pathway Commons
This database curates links between chemicals and genes. Its gene-to-gene pairs are inferred by rule, often only because both genes are linked to the same chemical, so the cited papers may not show a direct effect.

CLDN14 has its expression controlled by PPARA [PMID 19710929].
CLDN14 has its state changed by AQP7 [PMID 11972053, 32406909]; AQP9 [PMID 11972053, 19341753, 32406909]; AS3MT [PMID 28537708, 32406909]; CTSL [PMID 23968587, 32406909]; GSTO1 [PMID 16930657, 32406909]; PNP [PMID 12928150, 19248796, 32406909]; SLCO1B1 [PMID 16479312, 32406909].
CLDN14 is affected by Aflatoxin B2 alpha [PMID 30157460]; Arsenic Trioxide [PMID 19128835]; CGP 52608 [PMID 28238834]; Lasiocarpine [PMID 32234424, 35690182]; MeIQx [PMID 20816883]; N-Nitrosopyrrolidine [PMID 32234424, 35690182]; Nor-9-carboxy-delta9-THC [PMID 30521419]; O-methyleugenol [PMID 32234424, 35690182]; PhIP [PMID 20816883]; aflatoxin B1 [PMID 20106945, 21641981, 27153756, 32234424, 35690182]; arsenite(3-) [PMID 32406909]; benzo[a]pyrene [PMID 19770486, 22316170, 26238291, 26314263, 27901495, 32234424 and 1 more]; clothianidin [PMID 35690182]; cobalt dichloride [PMID 26314263]; copper(II) sulfate [PMID 19549813]; crocidolite asbestos [PMID 29523930]; cyclosporin A [PMID 19770486, 20106945, 27989131]; dimethylarsinous acid [PMID 23487506]; doxorubicin [PMID 29803840]; ethanol [PMID 35690182]; hydrogen peroxide [PMID 21179406]; methylmercury(1+) [PMID 26314263]; paracetamol [PMID 26690555, 29067470]; perfluorononanoic acid [PMID 32588087]; pirinixic acid [PMID 19710929].
CLDN14 is affected by quercetin [PMID 21632981]; silicon dioxide [PMID 25895662]; sodium arsenite [PMID 29301061, 32844245]; tributylstannane [PMID 26314263, 27614199]; urethane [PMID 28818685]; valproic acid [PMID 29154799]; zoledronic acid [PMID 24714768].
CLDN14 is in a complex with G3BP1; RORA.